DSCAM
Organism: Homo sapiens
Identifier: O60469
Protein name: Cell adhesion molecule DSCAM

Regulation collected from pathway and interaction resources:
- NTN1 (Netrin-1) activates DSCAM [CellChatDB, CellPhoneDB, Cellinker, SIGNOR; PMID 18585357, 22685302, 25754961]
- APH1A+NCSTN+PSEN1+PSENEN complex inhibits DSCAM [SIGNOR; PMID 30745319]
- DCC (Netrin receptor DCC) acts on DSCAM [Cellinker; PMID 25754961]
- DSCAM (Cell adhesion molecule DSCAM) acts on DSCAM [Cellinker; PMID 32589946]
- IPO5 (Importin-5) activates DSCAM [SIGNOR; PMID 30745319]
- PAK1 (Serine/threonine-protein kinase PAK 1) acts on DSCAM [HPRD, PhosphoPoint; PMID 15169762]
- PSG4 (Pregnancy-specific beta-1-glycoprotein 4) acts on DSCAM [Cellinker, Wojtowicz2020; PMID 32822567]
- PSG6 (Pregnancy-specific beta-1-glycoprotein 6) acts on DSCAM [Cellinker, Wojtowicz2020; PMID 32822567]
- PSG7 (Pregnancy-specific beta-1-glycoprotein 7) acts on DSCAM [Cellinker, ICELLNET, Wojtowicz2020; PMID 32822567]
- PSG9 (Pregnancy-specific beta-1-glycoprotein 9) acts on DSCAM [Cellinker, ICELLNET, Wojtowicz2020; PMID 32822567]
- TNFRSF8 (Tumor necrosis factor receptor superfamily member 8) acts on DSCAM [Cellinker, Wojtowicz2020; PMID 32822567]
- Signalling regulators without a cited paper, each activates DSCAM: ESR1, FOXA1, NCOA3 [Wang]
- ESR1 (Estrogen receptor) regulates transcription of DSCAM [HTRIdb, PAZAR, ReMap, DoRothEA confidence B; PMID 18414489]
- HIF1A (Hypoxia-inducible factor 1-alpha) regulates transcription of DSCAM [PAZAR, ReMap, DoRothEA confidence B; PMID 21447827]
- Small molecules without a cited paper, each acts on DSCAM: 36314 [CancerDrugsDB]

Intercellular roles and location: adhesion, cell adhesion, cell surface, cell surface ligand, ecm, intracellular, plasma membrane, plasma membrane transmembrane, receptor, secreted, transmembrane, transmembrane predicted
SIGNOR pathways: Axon guidance